Organism: Prochlorococcus marinus (strain NATL1A)

Sub-pathway: S-adenosyl-L-methionine from L-methionine
Step 1 of 1: S-adenosylmethionine synthase, gene metK (NATL1_04001), UniProt A2C0F4, EC 2.5.1.6
  L-methionine + ATP + H2O = S-adenosyl-L-methionine + phosphate + diphosphate [RHEA:21080]
  Cofactors: Mg(2+), K(+)
  Location: Cytoplasm
  Evidence for the pathway: by sequence model

Pathway: S-adenosyl-L-methionine biosynthesis (amino-acid biosynthesis) in Prochlorococcus marinus (strain NATL1A).
